NDUFB10: innate immunity interactions
Curated in InnateDB. Organism: Homo sapiens.

NDUFB10 physically interacts with TSC1 (physical interaction). two hybrid, PMID 17355907